EC 5.3.99.3: prostaglandin-E synthase (BRENDA) (part 7 of 7)
Reaction: (13E)-(15S)-15-hydroxy-9-oxoprosta-10,13-dienoate = (13E)-(15S)-15-hydroxy-9-oxoprosta-11,13-dienoate

Bahia, M.S.; Katare, Y.K.; Silakari, O.; Vyas, B.; Silakari, P. Inhibitors of microsomal prostaglandin E2 synthase-1 enzyme as emerging anti-inflammatory candidates (2014), Med. Res. Rev., 34, 825-855 .
Organisms: Homo sapiens
Natural substrates and products: Prostaglandin H2 -> Prostaglandin E2
Activators (+): glutathione
Inhibitors (-): 3-(4-dodecanoyl-1,5-dimethyl-3-phenyl-1H-pyrrol-2-yl)propanoic acid; 4-(3-chlorobenzyl)-2,6-bis[4-(trifluoromethoxy)phenyl]-4H-thieno[3,2-b]pyrrole-5-carboxylic acid; AF3442; licofelone; Oxacillin; YS121 (reversible and noncompetitive inhibition)
IC50: 0.0034 mM for YS121 (pH and temperature not specified in the publication); 0.006 mM for licofelone (pH and temperature not specified in the publication)
Expression: up-regulated (the enzyme shows elevated levels in the cartilages and chondrocytes of patients suffering from osteoarthritis. The enzyme is overexpressed in 80% of several cancer cells)
Localisation: microsome
Source tissue: epididymis; epithelial cell; seminal vesicle; Sertoli cell; spermatocyte; spermatogonium; vas deferens (ampulla)
Subunits: homotrimer
Cloning: expressed in A-549 cells, HeLa cells, HEK-293 cells, RAW 264.7 cells, Pichia pastoris strain KM71H, and Sf9 insect cells
Application: medicine (enzyme inhibition can be useful for treating pain, fever, and anorexia)
Names used: microsomal prostaglandin E2 synthase-1; mPGES-1

Werz, O.; Seegers, J.; Schaible, A.; Weinigel, C.; Barz, D.; Koeberle, A.; Allegrone, G.; Pollastro, F.; Zampieri, L.; Grassi, G.; Appendino, G. Cannflavins from hemp sprouts, a novel cannabinoid-free hemp food product, target microsomal prostaglandin E2 synthase-1 and 5-lipoxygenase (2014), PharmaNutrition, 2, 53-60 .
Organisms: Homo sapiens
Natural substrates and products: Prostaglandin H2 -> Prostaglandin E2
Inhibitors (-): cannflavin A; cannflavin B; MK-886
IC50: 0.0018 mM for cannflavin A (at pH 7.4 and 4°C); 0.0037 mM for cannflavin B (at pH 7.4 and 4°C)
Localisation: microsome
Source tissue: A-549 cell
Names used: microsomal prostaglandin E2 synthase-1; mPGES-1; PGE2 synthase

Raouf, J.; Rafique, N.; Goodman, M.; Idborg, H.; Bergqvist, F.; Armstrong, R.; Jakobsson, P.; Morgenstern, R.; Spahiu, L. Arg126 and Asp49 are essential for the catalytic function of microsomal prostaglandin E2 synthase 1 and Ser127 is not (2016), PLoS ONE, 11, e163600 .
Organisms: Homo sapiens
Protein: PTGES (O14684)
Natural substrates and products: Prostaglandin H2 -> Prostaglandin E2
Localisation: microsome
Variants: D49A (inactive); R126A (inactive); R126L (inactive); R73A (the mutant retains 50% activity compared to the wild type enzyme); R73L (inactive); S127A (the mutant retains 63% activity compared to the wild type enzyme); S127C (the mutant displays 80% lowered activity)
Subunits: x * 17000, SDS-PAGE
Cloning: expressed in Escherichia coli BL21Star (DE) pLysS cells and SF9 insect cells
Purification: Ni-NTA column chromatography and Sephacryl gel filtration
Names used: microsomal prostaglandin E synthase 1; MPGES1

Brock, J.S.; Hamberg, M.; Balagunaseelan, N.; Goodman, M.; Morgenstern, R.; Strandback, E.; Samuelsson, B.; Rinaldo-Matthis, A.; Haeggstroem, J.Z. A dynamic Asp-Arg interaction is essential for catalysis in microsomal prostaglandin E2 synthase (2016), Proc. Natl. Acad. Sci. USA, 113, 972-977 .
Organisms: Homo sapiens
Protein: PTGES (O14684)
Natural substrates and products: Prostaglandin H2 -> Prostaglandin E2
Cofactors: glutathione (dependent on)
Localisation: microsome
Variants: D49N (the mutant shows severely reduced activity compared to the wild type enzyme); R126K (the mutant shows severely reduced activity compared to the wild type enzyme); R126Q (the mutant shows severely reduced activity compared to the wild type enzyme); S127A (the mutant shows about wild type activity)
Cloning: expressed in Pichia pastoris
Purification: Ni-affinity column chromatography
Names used: microsomal prostaglandin E2 synthase type 1; mPGES-1

Lin, Y.M.; Fu, Y.; Hegde, S.; Tang, Y.; Radhakrishnan, R.; Shi, X.Z. Microsomal prostaglandin E synthase-1 plays a critical role in long-term motility dysfunction after bowel obstruction (2018), Sci. Rep., 8, 8831 .
Organisms: Rattus norvegicus
Natural substrates and products: Prostaglandin H2 -> Prostaglandin E2
Inhibitors (-): Cay 10526
Function: physiological function (the enzyme plays a critical role in the continuous suppression of motor function in the post-bowel obstruction state)
Expression: up-regulated (the enzyme expression increases in the distended bowel during obstruction)
Localisation: microsome
Source tissue: colon; gut; smooth muscle cell
Names used: microsomal prostaglandin E synthase-1; mPGES